RG7800
Macaca fascicularis, Comparative Toxicogenomics Database, MeSH C000708227

RG7800 affects the splicing of mRNA:
- APLP2, FOXM1, MADD, STRN3 (PMID 36894038)

RG7800 results in increased expression of mRNA alternative form:
- FOXM1 (PMID 36894038)

Effects on cell and tissue processes:
- RG7800 affects meiotic cell cycle, in Testis, Germ Cells (PMID 36894038)
- [RG7800 affects meiotic cell cycle] which affects pachytene, in Testis, Germ Cells (PMID 36894038)
- RG7800 affects spermatogenesis, in Spermatocytes (PMID 36894038)
